Data on one enzyme class from the literature (BRENDA) (part 1 of 3)
Substrates and products in Mycobacterium tuberculosis: no activity with crotonoyl-CoA. The enzyme preferentially reduces long-chain 2-trans-enoyl-ACP substrates (12-24 carbons). The two substrates bind to InhA via a sequential kinetic mechanism, with the preferred ordered addition of NADH and the enoyl substrate. The chemical mechanism involves stereospecific hydride transfer of the 4S hydrogen of NADH to the C3 position of the 2-trans-enoyl substrate, followed by protonation at C2 of an enzymestabilized enolate intermediate [Quemard 1995]; trans-2-dodecenoyl-CoA + NADH + H+ -> dodecanoyl-CoA + NAD+ [Quemard 1995, Joshi 2018, Guardia 2016, Rotta 2015, Molle 2010, Jain 2021]; trans-2-hexadecenoyl-CoA + NADH + H+ -> hexadecanoyl-CoA + NAD+ [Quemard 1995]; trans-2-octenoyl-CoA + NADH + H+ -> octanoyl-CoA + NAD+ [Quemard 1995, He 2007]; trans-2-octenoyl-[acyl-carrier protein] + NADH + H+ -> octanoyl-[acyl-carrier protein] + NAD+ [Quemard 1995]; trans-2-decenoyl-CoA + NADH + H+ -> decanoyl-CoA + NAD+ [Nguyen 2001, Pedgaonkar 2014, Taira 2020]; trans-2-dodecenoyl-CoA + NADH + H+ -> dodecanoyl-CoA + NAD+ (pre-steady state kinetics and equilibrium data of 2-trans-dodecenoyl-CoA substrate binding to InhA. The results indicate both positive homotropic cooperativity upon substrate binding to InhA, and a bimolecular association process followed by a slow isomerization of the enzyme-substrate binary complex) [Vasconcelos 2010]
Cofactors in Mycobacterium tuberculosis: NADH (natural cofactor) [Nguyen 2002]; NADH [Quemard 1995, Nguyen 2001, Guardia 2016, Rotta 2015, Molle 2010, Jain 2021, Taira 2020]; NADH (although very flexible, in the wild-type enzyme/NADH complex, the NADH molecule keeps its extended conformation firmly bound to the binding site of the enzyme) [Schroeder 2005]; NADH (while NADH binding to wild-type InhA is hyperbolic, the InhA mutants bind the cofactor with positive cooperativity, suggesting that the mutations permit access to a second conformational state of the protein) [Kruh 2007]
Inhibitors (-) in Mycobacterium tuberculosis: isoniazid-coenzyme adduct (inhibition by several types of isoniazid-coenzyme adducts coexisting in solution is discussed in relation with the structure of the coenzyme, the stereochemistry of the adducts, and their existence as both open and cyclic forms) [Nguyen 2002]; NAD+ (linear competitive inhibitor versus NADH) [Quemard 1995]; N-(2,3-dichlorophenyl)-4-(1H-pyrrol-1-yl)benzamide (anti-tuberculosis activity) [Joshi 2018]; N-(2-aminophenyl)-4-(1H-pyrrol-1-yl)benzamide (anti-tuberculosis activity) [Joshi 2018]; N-(2-nitrophenyl)-4-(1H-pyrrol-1-yl)benzamide (anti-tuberculosis activity) [Joshi 2018]; N-(3-fluorophenyl)-4-(1H-pyrrol-1-yl)benzamide (anti-tuberculosis activity) [Joshi 2018]; N-(4-chlorophenyl)-4-(1H-pyrrol-1-yl)benzamide (anti-tuberculosis activity) [Joshi 2018]; (1H-indol-5-yl)[4-[(4-methylphenyl)(phenyl)methyl]piperazin-1-yl]methanone (0.015 mM, 74% inhibition) [He 2007]; (4-(9H-fluoren-9-yl) piperazin-1-yl)-(4-methylbenzyl)-methanone (0.015 mM, 99% inhibition) [He 2007]; (4-(bis(4-fluorophenyl)methyl)piperazin-1-yl)-(1H-indole-5-carbonyl)-methanone (0.015 mM, 84% inhibition) [He 2007]; (4-(bis(4-fluorophenyl)methyl)piperazin-1-yl)-(4-methylbenzyl)-methanone (0.015 mM, 83% inhibition) [He 2007]; (4-(bis(4-fluorophenyl)methyl)piperazin-1-yl)-benzyl-methanone (0.015 mM, 81% inhibition) [He 2007]; (4-methylphenyl)[4-[(4-methylphenyl)(phenyl)methyl]piperazin-1-yl]methanone (0.015 mM, 77% inhibition) [He 2007]; [4-(9H-fluoren-9-yl) piperazin-1-yl]-benzyl-methanone (0.015 mM, 97% inhibition) [He 2007]; [4-(9H-fluoren-9-yl)piperazin-1-yl](1H-indol-5-yl)methanone (0.015 mM, 94% inhibition) [He 2007]; [4-[(4-chlorophenyl)(phenyl)methyl]piperazin-1-yl](1H-indol-5-yl)methanone (0.015 mM, 67% inhibition) [He 2007]; [4-[(4-chlorophenyl)(phenyl)methyl]piperazin-1-yl](4-methylphenyl)methanone (0.015 mM, 74% inhibition) [He 2007]; [4-[(4-fluorophenyl)(phenyl)methyl]piperazin-1-yl](1H-indol-5-yl)methanone (0.015 mM, 81% inhibition) [He 2007]; [4-[(4-fluorophenyl)(phenyl)methyl]piperazin-1-yl](phenyl)methanone (0.015 mM, 81% inhibition) [He 2007]; isoniazid [Subba Rao 2008, Taira 2020]; Trp-Tyr-Trp (structure-based computer modelling approach to design a tripeptide inhibitor. Docking studies indicate that the designed peptide has potency 100 times higher than the best known inhibitor. The results suggest that the designed inhibitor is a suitable lead compound for the development of novel anti-TB drugs) [Subba Rao 2008]
Inhibitors (-) in Mycobacterium tuberculosis: isoniazid (fast and efficient inhibition of InhA in the presence of NADH and INH using MnIII-pyrophosphate as nonenzymatic reagent. This chemical oxidant might be a useful tool for further mechanistic studies of isoniazid activation in attempts to establish the exact structures of isoniazid reactive species and InhA inhibitor complex(es).) [Nguyen 2001]; 2-(2-chloro-4-fluorophenyl)-N-(4-((3,5-dimethyl-1H-pyrazol-1-yl)-methyl)phenyl)acetamide [Guardia 2016]; N-((4-bromo-1-ethyl-1H-pyrazol-5-yl)methyl)-4-((3,5-dimethyl-1Hpyrazol-1-yl)methyl)benzamide [Guardia 2016]; N-(2-bromobenzyl)-4-[(3,5-dimethyl-1H-pyrazol-1-yl)methyl]benzamide [Guardia 2016]; N-(2-chloro-4-fluorobenzyl)-4-((3,5-dimethyl-1H-pyrazol-1-yl)methyl)benzamide [Guardia 2016]; N-(2-chloro-4-fluorobenzyl)-4-((4-methylthiazol-2-yl)methyl)-benzamide [Guardia 2016]; N-(2-chloro-5-(2-phenylacetamido)benzyl)-4-((3,5-dimethyl-1Hpyrazol-1-yl)methyl)benzamide [Guardia 2016]; N-(2-chloro-5-(3-phenylureido)benzyl)-4-((3,5-dimethyl-1H-pyrazol-1-yl)methyl)benzamide [Guardia 2016]; N-(2-chloro-5-aminobenzyl)-4-((3,5-dimethyl-1H-pyrazol-1-yl)methyl)benzamide [Guardia 2016]; N-(2-chlorobenzyl)-4-((3,5-dimethyl-1H-pyrazol-1-yl)methyl)benzamide [Guardia 2016]; N-(2-nitrobenzyl)-4-((3,5-dimethyl-1H-pyrazol-1-yl)methyl)benzamide [Guardia 2016]; N-(2-trifluorobenzyl)-4-((3,5-dimethyl-1H-pyrazol-1-yl)methyl)-benzamide [Guardia 2016]; N-(3-bromobenzyl)-4-((3,5-dimethyl-1H-pyrazol-1-yl)methyl)benzamide [Guardia 2016]; N-(3-chlorobenzyl)-4-((3,5-dimethyl-1H-pyrazol-1-yl)methyl)benzamide [Guardia 2016]; N-(3-methanesulfonybenzyl)-4-((3,5-dimethyl-1H-pyrazol-1-yl)-methyl)benzamide [Guardia 2016]; N-(3-propan-2-yloxybenzyl)-4-((3,5-dimethyl-1H-pyrazol-1-yl)methyl)benzamide [Guardia 2016]; N-(4-fluoro-2-(trifluoromethyl)benzyl)-4-((3,5-dimethyl-1H-pyrazol-1-yl)methyl)benzamide [Guardia 2016]; N-(4-fluorobenzyl)-4-((3,5-dimethyl-1H-pyrazol-1-yl)methyl)benzamide [Guardia 2016]; N-(benzyl)-4-((3,5-dimethyl-1H-pyrazol-1-yl)methyl)benzamide [Guardia 2016]; N-[(2-chloro-4-fluorophenyl)methyl]-4-[(2-methyl-1,3-thiazol-4-yl)methyl]benzamide [Guardia 2016]; N-[(2-chloro-4-fluorophenyl)methyl]-4-[(3-methyl-1H-pyrazol-1-yl)methyl]benzamide [Guardia 2016]; N-[(2-chloro-4-fluorophenyl)methyl]-4-[(6-methylpyridin-2-yl)-oxy]benzamide [Guardia 2016]; N-[(2-chloro-4-fluorophenyl)methyl]-4-[(6-methylpyridin-2-yl)methyl]benzamide [Guardia 2016]; N-[(2-chloro-4-fluorophenyl)methyl]-4-[(6-methylpyridin-2-yl)sulfanyl]benzamide [Guardia 2016]
Inhibitors (-) in Mycobacterium tuberculosis: N-[(2-chloro-4-fluorophenyl)methyl]-4-[(dimethyl-1,3-thiazol-2-yl)methyl]benzamide [Guardia 2016]; N-[(2-chloro-4-fluorophenyl)methyl]-4-[2-(3,5-dimethyl-1H-pyrazol-1-yl)ethyl]benzamide [Guardia 2016]; N-[(4-fluorophenyl)methyl]-4-[[2-methyl-5-(2,2,2-trifluoroethyl)furan-3-yl]methyl]benzamide [Guardia 2016]; SAR studies on novel inhibitor scaffolds. Inhibitor scaffolds include the diaryl ethers, pyrrolidine carboxamides, piperazine indoleformamides, pyrazoles, arylamides, fatty acids, and imidazopiperidines, all of which form ternary complexes with InhA and the NAD cofactor, as well as isoniazid and the diazaborines which covalently modify the cofactor. Analysis of the structural data has enabled the development of a common binding mode for the ternary complex inhibitors, which includes a hydrogen bond network, a large hydrophobic pocket and a third size-limited binding area comprised of both polar and non-polar groups. A critical factor in InhA inhibition involves ordering of the substrate binding loop, located close to the active site, and a direct link is proposed between loop ordering and slow onset enzyme inhibition. Slow onset inhibitors have long residence times on the enzyme target, a property that is of critical importance for in vivo activity [Pan 2012]; Ethionamide (the indirect inhibitor forms a covalent adduct with the cofactor) [Chollet 2018]; Genz10850 [Chollet 2018]; GENZ8575 [Chollet 2018]; isoniazid (the indirect inhibitor forms a covalent adduct with the cofactor, leading compound for antitubercular drug therapy) [Chollet 2018]; overview of 80 available crystal structures of wild-type and mutant InhA, in its apo form, in complex with its cofactor, with an analogue of its natural ligands (C16 fatty acid and/or NADH) or with inhibitors [Chollet 2018]; 2-(2-methyl-4-oxoquinazolin-3(4H)-yl)-N-(5-nitrothiazol-2-yl)acetamide [Pedgaonkar 2014]; 2-(2-methyl-4-oxoquinazolin-3(4H)-yl)-N-(6-nitrobenzo[d]thiazol-2-yl)acetamide [Pedgaonkar 2014]; 2-(2-methyl-4-oxoquinazolin-3(4H)-yl)-N-(thiophen-2-ylmethyl)acetamide [Pedgaonkar 2014]; 2-(2-methyl-4-oxoquinazolin-3(4H)-yl)-N-phenylacetamide [Pedgaonkar 2014]; 2-(4-oxoquinazolin-3(4H)-yl)-N-(thiophen-2-ylmethyl)acetamide [Pedgaonkar 2014]; 2-(4-oxoquinazolin-3(4H)-yl)-N-phenylacetamide [Pedgaonkar 2014]; 2-(6-chloro-2-methyl-4-oxoquinazolin-3(4H)-yl)-N-(2-chloro-5-(trifluoromethyl)phenyl)acetamide [Pedgaonkar 2014]; 2-(6-chloro-2-methyl-4-oxoquinazolin-3(4H)-yl)-N-(5-nitrothiazol-2-yl)acetamide [Pedgaonkar 2014]
Inhibitors (-) in Mycobacterium tuberculosis: 2-(6-chloro-2-methyl-4-oxoquinazolin-3(4H)-yl)-N-(6-nitrobenzo[d]thiazol-2-yl)acetamide [Pedgaonkar 2014]; 2-(6-chloro-2-methyl-4-oxoquinazolin-3(4H)-yl)-N-(furan-2-ylmethyl)acetamide [Pedgaonkar 2014]; 2-(6-chloro-2-methyl-4-oxoquinazolin-3(4H)-yl)-N-(thiophen-2-ylmethyl)acetamide [Pedgaonkar 2014]; 2-(6-chloro-2-methyl-4-oxoquinazolin-3(4H)-yl)-N-phenylacetamide [Pedgaonkar 2014]; 2-(6-chloro-4-oxoquinazolin-3(4H)-yl)-N-(2-chloro-5-(trifluoromethyl)phenyl)acetamide [Pedgaonkar 2014]; 2-(6-chloro-4-oxoquinazolin-3(4H)-yl)-N-(5-nitrothiazol-2-yl)acetamide [Pedgaonkar 2014]; 2-(6-chloro-4-oxoquinazolin-3(4H)-yl)-N-(6-nitrobenzo[d]thiazol-2-yl)acetamide [Pedgaonkar 2014]; 2-(6-chloro-4-oxoquinazolin-3(4H)-yl)-N-(furan-2-ylmethyl)acetamide [Pedgaonkar 2014]; 2-(6-chloro-4-oxoquinazolin-3(4H)-yl)-N-(thiophen-2-ylmethyl)acetamide [Pedgaonkar 2014]; 2-(6-chloro-4-oxoquinazolin-3(4H)-yl)-N-phenylacetamide [Pedgaonkar 2014]; twenty eight 2-(4-oxoquinazolin-3(4H)-yl)acetamide derivatives are synthesized and evaluated for their in vitro Mycobacterium tuberculosis InhA inhibition. Compounds are evaluated for their in vitro activity against drug sensitive and resistant Mycobacterium tuberculosis strains and cytotoxicity against RAW 264.7 cell line. Compounds are docked at the active site of InhA to understand their binding mode and differential scanning fluorimetry is performed to ascertain their protein interaction and stability [Pedgaonkar 2014]; N-(2-chloro-5-(trifluoromethyl)phenyl)-2-(2-methyl-4-oxoquinazolin-3(4H)-yl)acetamide [Pedgaonkar 2014]; N-(2-chloro-5-(trifluoromethyl)phenyl)-2-(4-oxoquinazolin-3(4H)-yl)acetamide [Pedgaonkar 2014]; N-(5-nitrothiazol-2-yl)-2-(4-oxoquinazolin-3(4H)-yl)acetamide [Pedgaonkar 2014]; N-(6-nitrobenzo[d]thiazol-2-yl)-2-(4-oxoquinazolin-3(4H)-yl)acetamide [Pedgaonkar 2014]; N-(benzo[d]thiazol-2-yl)-2-(2-methyl-4-oxoquinazolin-3(4H)-yl)acetamide [Pedgaonkar 2014]; N-(benzo[d]thiazol-2-yl)-2-(4-oxoquinazolin-3(4H)-yl)acetamide [Pedgaonkar 2014]; N-(benzo[d]thiazol-2-yl)-2-(6-chloro-2-methyl-4-oxoquinazolin-3(4H)-yl)acetamide [Pedgaonkar 2014]; N-(furan-2-yl-methyl)-2-(4-oxoquinazolin-3(4H)-yl)acetamide [Pedgaonkar 2014]; N-(furan-2-ylmethyl)-2-(2-methyl-4-oxoquinazolin-3(4H)-yl)acetamide [Pedgaonkar 2014]; (4-(9H-fluoren-9-yl)piperazin-1-yl) (2,5-difluorophenyl)methanone (uncompetitive versus NADH, noncompetitive versus trans-2-dodecenoyl-CoA) [Rotta 2015]; (4-(9H-fluoren-9-yl)piperazin-1-yl) (2-fluorophenyl)methanone (uncompetitive versus NADH, noncompetitive versus trans-2-dodecenoyl-CoA) [Rotta 2015]
Inhibitors (-) in Mycobacterium tuberculosis: (4-(9H-fluoren-9-yl)piperazin-1-yl) (3-fluorophenyl)methanone (uncompetitive versus NADH, competitive versus trans-2-dodecenoyl-CoA) [Rotta 2015]; (4-(9H-Fluoren-9-yl)piperazin-1-yl) (3-tolyl)methanone (uncompetitive versus NADH, noncompetitive versus trans-2-dodecenoyl-CoA) [Rotta 2015]; (4-(9H-fluoren-9-yl)piperazin-1-yl) (4-chlorophenyl)methanone (uncompetitive versus NADH, noncompetitive versus trans-2-dodecenoyl-CoA) [Rotta 2015]; (4-(9H-fluoren-9-yl)piperazin-1-yl) (4-fluorophenyl)methanone (uncompetitive versus NADH, competitive versus trans-2-dodecenoyl-CoA) [Rotta 2015]; (4-(9H-fluoren-9-yl)piperazin-1-yl) (4-methoxyphenyl)methanone (uncompetitive versus NADH, noncompetitive versus trans-2-dodecenoyl-CoA) [Rotta 2015]; (4-(9H-fluoren-9-yl)piperazin-1-yl) (4-tolyl)methanone (uncompetitive versus NADH, competitive versus trans-2-dodecenoyl-CoA) [Rotta 2015]; (4-(9H-fluoren-9-yl)piperazin-1-yl) (phenyl)methanone (uncompetitive versus NADH, noncompetitive versus trans-2-dodecenoyl-CoA) [Rotta 2015]; a series of piperazine derivatives is synthesized and screened as MtInhA inhibitors, which results in the identification of compounds with IC50 values in the submicromolar range [Rotta 2015]; isoniazid (a pro-drug, which is oxidatively activated in vivo by the katG-encoded mycobacterial catalase peroxidase to generate an isonicotinoyl radical. This highly reactive species then reacts nonenzymatically with the cellular pyridine nucleotide coenzymes, NAD+ and NADP+, to generate 12 isonicotinoyl-NAD(P)+ adducts. Of these, the acyclic 4S isomer of isoniazid-NAD+ and the acyclic 4R isomer of isoniazid-NADP+ inhibit the inhA-encoded enoyl-ACP reductase) [Argyrou 2007]; isoniazid-NAD+ [Argyrou 2007]; isoniazid-NADP (competitive) [Argyrou 2007]; 2-(2-bromophenoxy)-5-hexylphenol [Spagnuolo 2017]; 2-(2-chlorophenoxy)-5-hexylphenol [Spagnuolo 2017]; 2-(2-chlorophenoxy)-5-[(4-cyclopropyl-1H-1,2,3-triazol-1-yl)methyl]phenol [Spagnuolo 2017]; 2-(2-fluorophenoxy)-5-hexylphenol [Spagnuolo 2017]; 2-(2-methylphenoxy)-5-[[4-(3-methylphenyl)-1H-1,2,3-triazol-1-yl]methyl]phenol [Spagnuolo 2017]; 2-(4-hexyl-2-hydroxyphenoxy)benzonitrile [Spagnuolo 2017]; 2-(4-[[4-(2-bromoethyl)-1H-1,2,3-triazol-1-yl]methyl]-2-hydroxyphenoxy)benzonitrile [Spagnuolo 2017]; 2-[2-hydroxy-4-[(4-methyl-1H-1,2,3-triazol-1-yl)methyl]phenoxy]benzonitrile [Spagnuolo 2017]; 2-[4-[(4-cyclohexyl-1H-1,2,3-triazol-1-yl)methyl]-2-hydroxyphenoxy]benzonitrile [Spagnuolo 2017]
Inhibitors (-) in Mycobacterium tuberculosis: 2-[4-[(4-cyclopentyl-1H-1,2,3-triazol-1-yl)methyl]-2-hydroxyphenoxy]benzonitrile [Spagnuolo 2017]; 2-[4-[(4-cyclopropyl-1H-1,2,3-triazol-1-yl)methyl]-2-hydroxyphenoxy]benzonitrile [Spagnuolo 2017]; 2-[4-[(4-ethyl-1H-1,2,3-triazol-1-yl)methyl]-2-hydroxyphenoxy]benzonitrile [Spagnuolo 2017]; 5-hexyl-2-(2-methylphenoxy)phenol [Spagnuolo 2017]; 5-[(4-cyclopropyl-1H-1,2,3-triazol-1-yl)methyl]-2-(2-methylphenoxy)phenol [Spagnuolo 2017]; 5-[(4-ethyl-1H-1,2,3-triazol-1-yl)methyl]-2-(2-methylphenoxy)phenol [Spagnuolo 2017]; 5-[[4-(4-chlorophenyl)-1H-1,2,3-triazol-1-yl]methyl]-2-(2-methylphenoxy)phenol [Spagnuolo 2017]; isoniazid (inhibits through the formation of an INH-NAD adduct which is a slow-onset inhibitor of InhA) [Spagnuolo 2017]; N-[(1-[[3-hydroxy-4-(2-methylphenoxy)phenyl]methyl]-1H-1,2,3-triazol-4-yl)methyl]cyclopropanecarboxamide [Spagnuolo 2017]; 2-(o-tolyloxy)-5-hexylphenol (i.e. PT70, slow, tight binding inhibitor. It binds preferentially to the enzyme/NAD+x01complex and has a residence time of 24 min on the target, which is 14000 times longer than that of the rapid reversible inhibitor from which it is derived. The 1.8 A crystal structure of the ternary complex between InhA, NAD+, and PT70 reveals the molecular details of enzyme inhibitor recognition and supports the hypothesis that slow onset inhibition is coupled to ordering of an active site loop, which leads to the closure of the substrate-binding pocket) [Luckner 2010]; isoniazid (prodrug which is biologically activated by the Mycobacterium tuberculosis catalase-peroxidase KatG enzyme. The activation reaction promotes the formation of an isonicotinyl-NAD adduct which inhibits the InhA enzyme, resulting in reduction of mycolic acid biosynthesis) [Da Costa 2012]; pentacyano(isoniazid)ferrate(II) (the inorganic complex inhibits both wild-type and isoniazid-resistant Ile21Val mutants of InhA and this inactivation did not require activation by KatG. Molecular dynamics simulations show that the interaction of pentacyano(isoniazid)ferrate(II) with InhA leads to macromolecular instabilities reflected in the long time necessary for simulation convergence. These instabilities are mainly due to perturbation of the substrate binding loop, particularly the partial denaturation of helices alpha6 and alpha7) [Da Costa 2012]; the heterologous enzyme is ectopically expressed in a yeast mutant strain from which the native gene encoding the corresponding mitochondrial FASII enzyme is missing.Using an appropriate fungal mitochondrial leader sequence, the mycobacterial protein is directed to the mitochondria, where it can rescue the respiratory growth phenotype of the mutant. The rationale behind the assay is that added antimycolates are foreseen to inhibit the mycobacterial enzyme, thereby recreating the respiratory deficiency of the original mutant, discernible as poor colony formation and growth on glycerol medium [Gurvitz 2010]
Inhibitors (-) in Mycobacterium tuberculosis: triclosan (demonstration of triclosan inhibition of InhA in yeast represents a meaningful variation in studying this effect in mycobacteria, because it occurrs without the potentially confusing aspects of perturbing protein-protein interactions which are presumed vital to mycobacterial FASII, inactivating other important enzymes or eliciting a dedicated transcriptional response in Mycobacterium tuberculosis) [Gurvitz 2010]; 2-(ethanesulfonyl)-6-[2-[(E)-(hydroxyimino)methyl]-4-(trifluoromethyl)phenoxy]-2,3,1-benzodiazaborinin-1(2H)-ol [Xia 2018]; 2-(ethanesulfonyl)-7-[2-[(Z)-(hydroxyimino)methyl]-4-(trifluoromethyl)phenoxy]-2,3,1-benzodiazaborinin-1(2H)-ol (diazaborine, in vitro bactericidal activity against replicating bacteria active against several drug-resistant clinical isolates. AN12855 binds to and inhibits the substrate-binding site of InhA in a cofactor-independent manner. It shows good drug exposure after i.v. and oral delivery, with 53% oral bioavailability. Delivered orally, AN12855 exhibits dose-dependent efficacy in both an acute and chronic murine model of tuberculosis infection. AN12855 is a promising candidate for the development of new antitubercular agents) [Xia 2018]; 4-[[1-hydroxy-2-(methanesulfonyl)-1,2-dihydro-2,3,1-benzodiazaborinin-7-yl]oxy]benzonitrile [Xia 2018]; 5-[2-[(E)-(hydroxyimino)methyl]phenoxy]-2,1-benzoxaborol-1(3H)-ol [Xia 2018]; 6-[4-(trifluoromethyl)phenoxy]-2,1-benzoxaborol-1(3H)-ol [Xia 2018]; 7-[2-[(Z)-(hydroxyimino)methyl]-4-(trifluoromethyl)phenoxy]-2-(methanesulfonyl)-2,3,1-benzodiazaborinin-1(2H)-ol [Xia 2018]; 2-hexadecynoyl-CoA [Marrakchi 2000]; 2-octadecynoyl-CoA [Marrakchi 2000]; isoniazid (acts on the mycobacterial cell wall by preventing the FAS-II system from producing long-chain fatty acid precursors for mycolic acid biosynthesis) [Marrakchi 2000]; (4-(9H-fluoren-9-yl)piperazin-1-yl)(indolin-5-yl)methanone (i.e. Genz10850) [Lu 2010]; (4-benzylpiperidin-1-yl)(4-methylphenyl)methanone [Lu 2010]; (4-benzylpiperidin-1-yl)(p-tolyl)methanone [Lu 2010]; 1-cyclohexyl-N-(2,5-dimethylphenyl)-5-oxopyrrolidine-3-carboxamide [Lu 2010]; 1-cyclohexyl-N-(3,5-dichlorophenyl)-5-oxopyrrolidine-3-carboxamide [Lu 2010]; 1-cyclohexyl-N-(5'-hydroxy-[1,1':4',1''-terphenyl]-2'-yl)-5-oxopyrrolidine-3-carboxamide [Lu 2010]; 4-(trifluoromethyl)-2-(4,5-dihydro-4-(2,4-dinitrophenyl)pyrazol-1-yl)pyrimidine (i.e. Genz8575) [Lu 2010]; 5-butyl-2-phenoxyphenol [Lu 2010]; 5-ethyl-2-phenoxyphenol [Lu 2010]
Inhibitors (-) in Mycobacterium tuberculosis: 5-hexyl-2-phenoxyphenol [Lu 2010]; 5-octyl-2-phenoxyphenol [Lu 2010]; 5-pentyl-2-phenoxyphenol [Lu 2010]; 5-tetradecyl-2-phenoxyphenol [Lu 2010]; Ethionamide (the prodrug requires activation by EthA, a flavin-dependent monooxygenase. According to the crystal structure of InhA with bound ethionamide-NAD adduct, the ethyl-isonicotinic-acyl moiety is located in a hydrophobic pocket formed by the rearrangement of the side chain of Phe149, and an aromatic ringstacking interaction with the pyridine ring) [Lu 2010]; isoniazid (as a pro-drug, isoniazid requires activation by KatG, a catalase-peroxidase enzyme with dual activities of catalase and peroxidase oxidizing isoniazid to an acyl radical binding to position 4 of nicotinamide adenine dinucleotide (NAD) to form an active isoniazid-NAD adduct. Addition of the isonicotinoyl radical to position 4 of the nicotinamide ring can result in two stereoisomersi n which only 4(S) isomers of isoniazid-NAD adduct possess potent activity) [Lu 2010]; N-([1,1'-biphenyl]-4-yl)-1-cyclohexyl-5-oxopyrrolidine-3-carboxamide [Lu 2010]; prothionamide (the prodrug requires activation by EthA, a flavin-dependent monooxygenase. According to the crystal structure of InhA with bound prothionamide-NAD adduct, the propyl-isonicotinic-acyl moiety is located in a hydrophobic pocket formed by the rearrangement of the side chain of Phe149, and an aromatic ringstacking interaction with the pyridine ring) [Lu 2010]; triclosan (uncompetitive inhibitor) [Lu 2010]; isoniazid (inhibits InhA via formation of a covalent adduct with NAD+. KatG, the mycobacterial catalase-peroxidase, is essential for isoniazid activation. While cross-linking studies indicate that enzyme inhibition causes dissociation of the InhA tetramer into dimers, analytical ultracentrifugation and size exclusion chromatography reveal that ligand binding causes a conformational change in the protein that prevents cross-linking across one of the dimer-dimer interfaces in the InhA tetramer) [Kruh 2007]; 9H-fluoren-9-yl-piperazine [Jain 2021]; triclosan [Jain 2021]; 1-(2-furoyl)-4-[3-(2-ethylphenoxy)benzyl]piperazine (39.5% residual activity at 0.05 mM) [Taira 2020]; 1-(2-furoyl)-4-[3-(2-methylphenoxy)benzyl]piperazine (41.2% residual activity at 0.05 mM) [Taira 2020]; 1-(2-furoyl)-4-[3-(phenoxy)benzyl]piperazine (KES4, potent inhibitor, 68% residual activity at 0.05 mM) [Taira 2020]; 1-(2-furoyl)-4-[3-[2-(sec-butyl)phenoxy]benzyl]piperazine (48.8% residual activity at 0.05 mM) [Taira 2020]
Inhibitors (-) in Mycobacterium tuberculosis: 1-(2-furoyl)-4-[3-[2-(tert-butyl)phenoxy]benzyl]piperazine (66.5% residual activity at 0.05 mM) [Taira 2020]; 1-(2-furoyl)-4-[3-[3-(tert-butyl)phenoxy]benzyl]piperazine (63.9% residual activity at 0.05 mM) [Taira 2020]; 1-(2-furoyl)-4-[3-[3-(trifluoromethyl)phenoxy]benzyl]piperazine (45.4% residual activity at 0.05 mM) [Taira 2020]; 1-(2-furoyl)-4-[3-[4-(methoxycarbonylmethyl)phenoxy]benzyl]piperazine (83.4% residual activity at 0.05 mM) [Taira 2020]
Ki in Mycobacterium tuberculosis: 0.00013 mM for isoniazid-NADP (pH 7.0, temperature not specified in the publication) [Argyrou 2007]; 0.000052 mM for 2-(2-chlorophenoxy)-5-hexylphenol (pH 6.8, 23°C) [Spagnuolo 2017]; 0.00012 mM for 2-(2-bromophenoxy)-5-hexylphenol (pH 6.8, 23°C) [Spagnuolo 2017]; 0.00021 mM for 5-hexyl-2-(2-methylphenoxy)phenol (pH 6.8, 23°C) [Spagnuolo 2017]; 0.00022 mM for 2-(2-fluorophenoxy)-5-hexylphenol (pH 6.8, 23°C) [Spagnuolo 2017]; 0.0019 mM for 5-[[4-(4-chlorophenyl)-1H-1,2,3-triazol-1-yl]methyl]-2-(2-methylphenoxy)phenol (pH 6.8, 23°C) [Spagnuolo 2017]; 0.006 mM for 2-(2-methylphenoxy)-5-[[4-(3-methylphenyl)-1H-1,2,3-triazol-1-yl]methyl]phenol (pH 6.8, 23°C) [Spagnuolo 2017]; 0.0063 mM for 2-[4-[(4-cyclohexyl-1H-1,2,3-triazol-1-yl)methyl]-2-hydroxyphenoxy]benzonitrile (pH 6.8, 23°C) [Spagnuolo 2017]; 0.0071 mM for 2-(4-[[4-(2-bromoethyl)-1H-1,2,3-triazol-1-yl]methyl]-2-hydroxyphenoxy)benzonitrile (pH 6.8, 23°C) [Spagnuolo 2017]; 0.01 mM for 2-(4-hexyl-2-hydroxyphenoxy)benzonitrile (pH 6.8, 23°C) [Spagnuolo 2017]; 0.016 mM for 2-(2-chlorophenoxy)-5-[(4-cyclopropyl-1H-1,2,3-triazol-1-yl)methyl]phenol (pH 6.8, 23°C) [Spagnuolo 2017]; 0.017 mM for 5-[(4-cyclopropyl-1H-1,2,3-triazol-1-yl)methyl]-2-(2-methylphenoxy)phenol (pH 6.8, 23°C) [Spagnuolo 2017]; 0.028 mM for 2-[2-hydroxy-4-[(4-methyl-1H-1,2,3-triazol-1-yl)methyl]phenoxy]benzonitrile (pH 6.8, 23°C) [Spagnuolo 2017]; 0.05 mM for 2-[4-[(4-ethyl-1H-1,2,3-triazol-1-yl)methyl]-2-hydroxyphenoxy]benzonitrile (pH 6.8, 23°C) [Spagnuolo 2017]; 0.083 mM for 2-[4-[(4-cyclopentyl-1H-1,2,3-triazol-1-yl)methyl]-2-hydroxyphenoxy]benzonitrile (pH 6.8, 23°C) [Spagnuolo 2017]; 0.099 mM for 2-[4-[(4-cyclopropyl-1H-1,2,3-triazol-1-yl)methyl]-2-hydroxyphenoxy]benzonitrile (pH 6.8, 23°C) [Spagnuolo 2017]; 0.11 mM for 5-[(4-ethyl-1H-1,2,3-triazol-1-yl)methyl]-2-(2-methylphenoxy)phenol (pH 6.8, 23°C) [Spagnuolo 2017]; 1.8 mM for N-[(1-[[3-hydroxy-4-(2-methylphenoxy)phenyl]methyl]-1H-1,2,3-triazol-4-yl)methyl]cyclopropanecarboxamide (pH 6.8, 23°C) [Spagnuolo 2017]; 0.000022 mM for 2-(o-tolyloxy)-5-hexylphenol (pH 6.8, 23°C) [Luckner 2010]; 0.0000011 mM for 5-octyl-2-phenoxyphenol (pH and temperature not specified in the publication) [Lu 2010]; 0.0000094 mM for 5-hexyl-2-phenoxyphenol (pH and temperature not specified in the publication) [Lu 2010]; 0.0000118 mM for 5-pentyl-2-phenoxyphenol (pH and temperature not specified in the publication) [Lu 2010]; 0.00003 mM for 5-tetradecyl-2-phenoxyphenol (pH and temperature not specified in the publication) [Lu 2010]
Ki in Mycobacterium tuberculosis: 0.0002 mM for triclosan (pH and temperature not specified in the publication) [Lu 2010]
IC50 in Mycobacterium tuberculosis: 0.00009 mM for [4-(9H-fluoren-9-yl) piperazin-1-yl]-benzyl-methanone (23°C, pH not specified in the publication) [He 2007]; 0.0002 mM for [4-(9H-fluoren-9-yl)piperazin-1-yl](1H-indol-5-yl)methanone (23°C, pH not specified in the publication) [He 2007]; 0.0004 mM for (4-(9H-fluoren-9-yl) piperazin-1-yl)-(4-methylbenzyl)-methanone (23°C, pH not specified in the publication) [He 2007]; 0.00104 mM for (4-(bis(4-fluorophenyl)methyl)piperazin-1-yl)-(1H-indole-5-carbonyl)-methanone (23°C, pH not specified in the publication) [He 2007]; 0.00189 mM for (4-(bis(4-fluorophenyl)methyl)piperazin-1-yl)-(4-methylbenzyl)-methanone (23°C, pH not specified in the publication) [He 2007]; 0.00204 mM for (4-(bis(4-fluorophenyl)methyl)piperazin-1-yl)-benzyl-methanone (23°C, pH not specified in the publication) [He 2007]; 0.00004 mM for 2-(2-chloro-4-fluorophenyl)-N-(4-((3,5-dimethyl-1H-pyrazol-1-yl)-methyl)phenyl)acetamide (pH 6.8, 25°C) [Guardia 2016]; 0.00005 mM for N-[(2-chloro-4-fluorophenyl)methyl]-4-[(6-methylpyridin-2-yl)methyl]benzamide (pH 6.8, 25°C) [Guardia 2016]; 0.00006 mM for N-[(2-chloro-4-fluorophenyl)methyl]-4-[(6-methylpyridin-2-yl)sulfanyl]benzamide (pH 6.8, 25°C) [Guardia 2016]; 0.00006 mM for N-(2-chloro-4-fluorobenzyl)-4-((4-methylthiazol-2-yl)methyl)-benzamide (pH 6.8, 25°C) [Guardia 2016]; 0.00008 mM for N-(2-chloro-5-(2-phenylacetamido)benzyl)-4-((3,5-dimethyl-1Hpyrazol-1-yl)methyl)benzamide (pH 6.8, 25°C) [Guardia 2016]; 0.00009 mM for N-((4-bromo-1-ethyl-1H-pyrazol-5-yl)methyl)-4-((3,5-dimethyl-1Hpyrazol-1-yl)methyl)benzamide (pH 6.8, 25°C) [Guardia 2016]; 0.00009 mM for N-(2-chloro-5-(3-phenylureido)benzyl)-4-((3,5-dimethyl-1H-pyrazol-1-yl)methyl)benzamide (pH 6.8, 25°C) [Guardia 2016]; 0.00009 mM for N-[(2-chloro-4-fluorophenyl)methyl]-4-[(2-methyl-1,3-thiazol-4-yl)methyl]benzamide (pH 6.8, 25°C) [Guardia 2016]; 0.00012 mM for N-[(4-fluorophenyl)methyl]-4-[[2-methyl-5-(2,2,2-trifluoroethyl)furan-3-yl]methyl]benzamide (pH 6.8, 25°C) [Guardia 2016]; 0.00025 mM for N-(4-fluoro-2-(trifluoromethyl)benzyl)-4-((3,5-dimethyl-1H-pyrazol-1-yl)methyl)benzamide (pH 6.8, 25°C) [Guardia 2016]; 0.00025 mM for N-[(2-chloro-4-fluorophenyl)methyl]-4-[(2-methyl-1,3-thiazol-4-yl)methyl]benzamide (pH 6.8, 25°C) [Guardia 2016]; 0.00032 mM for N-[(2-chloro-4-fluorophenyl)methyl]-4-[2-(3,5-dimethyl-1H-pyrazol-1-yl)ethyl]benzamide (pH 6.8, 25°C) [Guardia 2016]; 0.00035 mM for N-(2-chloro-5-aminobenzyl)-4-((3,5-dimethyl-1H-pyrazol-1-yl)methyl)benzamide (pH 6.8, 25°C) [Guardia 2016]

Enzyme: EC 1.3.1.118: meromycolic acid enoyl-[acyl-carrier-protein] reductase.
Synonyms: 2-trans-enoyl-ACP reductase, 2-trans-enoyl-ACP(CoA) reductase, 2-trans-enoyl-acyl carrier protein reductase, enoyl acyl carrier protein reductase, enoyl acyl carrier protein reductase InhA, enoyl-ACP reductase, enoyl-ACP reductase InhA, enoyl-acyl carrier protein reductase, FAS-II enoyl reductase, FASII enoyl-ACP reductase, InhA, InhA Protein, MtInhA
MetaCyc pathways: mycolate biosynthesis
Protein in Mycobacterium tuberculosis: studied in [Nguyen 2002, Nguyen 2001, Pan 2012, Vasconcelos 2010, Gurvitz 2010, Marrakchi 2000, Jain 2021, Taira 2020]; inhA (P9WGR1) (cf. EC 1.3.1.9) [Quemard 1995, He 2007, Subba Rao 2008, Guardia 2016]; inhA (P9WGR1) [Joshi 2018, Schroeder 2005, Chollet 2018, Pedgaonkar 2014, Rotta 2015, Argyrou 2007, Spagnuolo 2017, Rozwarski 1999, Luckner 2010, Da Costa 2012, Xia 2018, Lu 2010, Molle 2010, Kruh 2007]

References:
[Nguyen 2002] Nguyen, M.; Quemard, A.; Broussy, S.; Bernadou, J.; Meunier, B. Mn(III) pyrophosphate as an efficient tool for studying the mode of action of isoniazid on the InhA protein of Mycobacterium tuberculosis (2002), Antimicrob. Agents Chemother., 46, 2137-2144 .
[Quemard 1995] Quemard, A.; Sacchettini, J.; Dessen, A.; Vilcheze, C.; Bittman, R.; Jacobs, W.J.; Blanchard, J. Enzymatic characterization of the target for isoniazid in Mycobacterium tuberculosis (1995), Biochemistry, 34, 8235-8241 .
[Joshi 2018] Joshi, S.; Dixit, S.; Basha, J.; Kulkarni, V.; Aminabhavi, T.; Nadagouda, M.; Lherbet, C. Pharmacophore mapping, molecular docking, chemical synthesis of some novel pyrrolyl benzamide derivatives and evaluation of their inhibitory activity against enoyl-ACP reductase (InhA) and Mycobacterium tuberculosis (2018), Bioorg. Chem., 81, 440-453 .
[He 2007] He, X.; Alian, A.; Ortiz de Montellano, P. Inhibition of the Mycobacterium tuberculosis enoyl acyl carrier protein reductase InhA by arylamides (2007), Bioorg. Med. Chem., 15, 6649-6658 .
[Schroeder 2005] Schroeder, E.; Basso, L.; Santos, D.; De Souza, O. Molecular dynamics simulation studies of the wild-type, I21V, and I16T mutants of isoniazid-resistant Mycobacterium tuberculosis enoyl reductase (InhA) in complex with NADH Toward the understanding of NADH-InhA different affinities (2005), Biophys. J., 89, 876-884 .
[Subba Rao 2008] Subba Rao, G.; Vijayakrishnan, R.; Kumar, M. Structure-based design of a novel class of potent inhibitors of InhA, the enoyl acyl carrier protein reductase from Mycobacterium tuberculosis A computer modelling approach (2008), Chem. Biol. Drug Des., 72, 444-449 .
[Nguyen 2001] Nguyen, M.; Quemard, A.; Marrakchi, H.; Bernadou, J.; Meunier, B. The nonenzymatic activation of isoniazid by MnIII-pyrophosphate in the presence of NADH produces the inhibition of the enoyl-ACP reductase InhA from Mycobacterium tuberculosis (2001), Chemistry, 4, 35-40 .
[Guardia 2016] Guardia, A.; Gulten, G.; Fernandez, R.; Gomez, J.; Wang, F.; Convery, M.; Blanco, D.; Martinez, M.; Perez-Herran, E.; Alonso, M.; Ortega, F.; Rullas, J.; Calvo, D.; Mata, L.; Young, R.; Sacchettini, J.; Mendoza-Losana, A.; Remuinan, M. N-Benzyl-4-((heteroaryl)methyl)benzamides a new class of direct NADH-dependent 2-trans enoyl-acyl carrier protein reductase (InhA) inhibitors with antitubercular activity (2016), ChemMedChem, 11, 687-701 .
[Pan 2012] Pan, P.; Tonge, P. Targeting InhA, the FASII enoyl-ACP reductase SAR studies on novel inhibitor scaffolds (2012), Curr. Top. Med. Chem., 12, 672-693 .
[Chollet 2018] Chollet, A.; Maveyraud, L.; Lherbet, C.; Bernardes-Genisson, V. An overview on crystal structures of InhA protein Apo-form, in complex with its natural ligands and inhibitors (2018), Eur. J. Med. Chem., 146, 318-343 .
[Pedgaonkar 2014] Pedgaonkar, G.; Sridevi, J.; Jeankumar, V.; Saxena, S.; Devi, P.; Renuka, J.; Yogeeswari, P.; Sriram, D. Development of 2-(4-oxoquinazolin-3(4H)-yl)acetamide derivatives as novel enoyl-acyl carrier protein reductase (InhA) inhibitors for the treatment of tuberculosis (2014), Eur. J. Med. Chem., 86, 613-627 .
[Rotta 2015] Rotta, M.; Pissinate, K.; Villela, A.; Back, D.; Timmers, L.; Bachega, J.; De Souza, O.; Santos, D.; Basso, L.; Machado, P. Piperazine derivatives Synthesis, inhibition of the Mycobacterium tuberculosis enoyl-acyl carrier protein reductase and SAR studies (2015), Eur. J. Med. Chem., 90, 436-447 .
[Argyrou 2007] Argyrou, A.; Vetting, M.; Blanchard, J. New insight into the mechanism of action of and resistance to isoniazid Interaction of Mycobacterium tuberculosis enoyl-ACP reductase with INH-NADP (2007), J. Am. Chem. Soc., 129, 9582-9583 .
[Spagnuolo 2017] Spagnuolo, L.; Eltschkner, S.; Yu, W.; Daryaee, F.; Davoodi, S.; Knudson, S.; Allen, E.; Merino, J.; Pschibul, A.; Moree, B.; Thivalapill, N.; Truglio, J.; Salafsky, J.; Slayden, R.; Kisker, C.; Tonge, P. Evaluating the contribution of transition-state destabilization to changes in the residence time of triazole-based InhA inhibitors (2017), J. Am. Chem. Soc., 139, 3417-3429 .
[Rozwarski 1999] Rozwarski, D.; Vilcheze, C.; Sugantino, M.; Bittman, R.; Sacchettini, J. Crystal structure of the Mycobacterium tuberculosis enoyl-ACP reductase, InhA, in complex with NAD+ and a C16 fatty acyl substrate (1999), J. Biol. Chem., 274, 15582-15598 .
[Luckner 2010] Luckner, S.; Liu, N.; Am Ende, C.; Tonge, P.; Kisker, C. A slow, tight binding inhibitor of InhA, the enoyl-acyl carrier protein reductase from Mycobacterium tuberculosis (2010), J. Biol. Chem., 285, 14330-14337 .
[Vasconcelos 2010] Vasconcelos, I.; Basso, L.; Santos, D. Kinetic and equilibrium mechanisms of substrate binding to Mycobacterium tuberculosis enoyl reductase Implications to function-based antitubercular agent design (2010), J. Braz. Chem. Soc., 21, 1503-1508 .
[Da Costa 2012] Da Costa, A.; Pauli, I.; Dorn, M.; Schroeder, E.; Zhan, C.; De Souza, O. Conformational changes in 2-trans-enoyl-ACP (CoA) reductase (InhA) from M. tuberculosis induced by an inorganic complex A molecular dynamics simulation study (2012), J. Mol. Model., 18, 1779-1790 .
[Gurvitz 2010] Gurvitz, A. Triclosan inhibition of mycobacterial InhA in Saccharomyces cerevisiae Yeast mitochondria as a novel platform for in vivo antimycolate assays (2010), Lett. Appl. Microbiol., 50, 399-405 .
[Xia 2018] Xia, Y.; Zhou, Y.; Carter, D.; McNeil, M.; Choi, W.; Halladay, J.; Berry, P.; Mao, W.; Hernandez, V.; O'Malley, T.; Korkegian, A.; Sunde, B.; Flint, L.; Woolhiser, L.; Scherman, M.; Gruppo, V.; Hastings, C.; Robertson, G.; Ioerger, T.; Sacchettini, J. Discovery of a cofactor-independent inhibitor of Mycobacterium tuberculosis InhA (2018), Life Sci. Alliance, 1, e201800025 .
[Marrakchi 2000] Marrakchi, H.; Laneelle, G.; Quemard, A. InhA, a target of the antituberculous drug isoniazid, is involved in a mycobacterial fatty acid elongation system, FAS-II (2000), Microbiology, 146, 289-296 .
[Lu 2010] Lu, X.; You, Q.; Chen, Y. Recent progress in the identification and development of InhA direct inhibitors of mycobacterium tuberculosis (2010), Mini Rev. Med. Chem., 10, 182-193 .
[Molle 2010] Molle, V.; Gulten, G.; Vilcheze, C.; Veyron-Churlet, R.; Zanella-Cleon, I.; Sacchettini, J.; Jacobs Jr, W.; Kremer, L. Phosphorylation of InhA inhibits mycolic acid biosynthesis and growth of Mycobacterium tuberculosis (2010), Mol. Microbiol., 78, 1591-1605 .
[Kruh 2007] Kruh, N.; Rawat, R.; Ruzsicska, B.; Tonge, P. Probing mechanisms of resistance to the tuberculosis drug isoniazid Conformational changes caused by inhibition of InhA, the enoyl reductase from Mycobacterium tuberculosis (2007), Protein Sci., 16, 1617-1627 .
[Jain 2021] Jain, S.; Sharma, S.; Sen, D.; Pandya, S. Enoyl-acyl carrier protein reductase (INHA) A remarkable target to exterminate tuberculosis (2021), Anti-Infect. Agents, 19, 252-266 .
[Taira 2020] Taira, J.; Umei, T.; Inoue, K.; Kitamura, M.; Berenger, F.; Sacchettini, J.C.; Sakamoto, H.; Aoki, S. Improvement of the novel inhibitor for Mycobacterium enoyl-acyl carrier protein reductase (InhA) a structure-activity relationship study of KES4 assisted by in silico structure-based drug screening (2020), J. Antibiot., 73, 372-381 .